Zhuang2011 - Ecoli FBA with membrane economics (BioModels MODEL1105030000): Glycerophospholipid Metabolism (part 1 of 2)
Organism: Escherichia coli
225 reactions and 20 genes.

1. aldose reductase acetol
   Acetol + H + Nicotinamide-adenine-dinucleotide--reduced => R-Propane-1-2-diol + Nicotinamide-adenine-dinucleotide  (cytoplasm)
   Genes: gldA

2. Glycerophosphodiester phosphodiesterase Glycerophosphocholine, EC 3.1.4.2, 3.1.4.46
   sn-Glycero-3-phosphocholine + H2O => Choline + Glycerol-3-phosphate + H  (cytoplasm)
   Genes: ugpQ

3. glycerol 3 phosphate acyltransferase C120, EC 2.3.1.15
   Dodecanoyl-ACP-n-C120ACP + Glycerol-3-phosphate => 1-dodecanoyl-sn-glycerol-3-phosphate + acyl-carrier-protein  (cytoplasm)
   Genes: plsB

4. 1 tetradecanoyl sn glycerol 3 phosphate O acyltransferase n C120, EC 2.3.1.51
   1-dodecanoyl-sn-glycerol-3-phosphate + Dodecanoyl-ACP-n-C120ACP => acyl-carrier-protein + 1-2-didodecanoyl-sn-glycerol-3-phosphate  (cytoplasm)
   Genes: plsC

5. CDP diacylglycerol synthetase n C120, EC 2.7.7.41
   CTP + H + 1-2-didodecanoyl-sn-glycerol-3-phosphate => CDP-1-2-didodecanoylglycerol + Diphosphate  (cytoplasm)
   Genes: cdsA

6. CDP Diacylglycerol pyrophostatase n C120, EC 3.6.1.26
   CDP-1-2-didodecanoylglycerol + H2O => CMP + 2 H + 1-2-didodecanoyl-sn-glycerol-3-phosphate  (cytoplasm)
   Genes: cdh

7. Phosphatidate phosphatase n C120
   H2O + 1-2-didodecanoyl-sn-glycerol-3-phosphate => 1-2-Diacyl-sn-glycerol-didodecanoyl-n-C120 + Phosphate  (cytoplasm)
   Genes: pgpB

8. diacylglycerol kinase n C120
   1-2-Diacyl-sn-glycerol-didodecanoyl-n-C120 + ATP => ADP + H + 1-2-didodecanoyl-sn-glycerol-3-phosphate  (cytoplasm)
   Genes: dgkA

9. Phosphatidylglycerol synthase n C120, EC 2.7.8.5
   CDP-1-2-didodecanoylglycerol + Glycerol-3-phosphate => CMP + H + Phosphatidylglycerophosphate-didodecanoyl-n-C120  (cytoplasm)
   Genes: pgsA

10. phosphatidylglycerol phosphate phosphatase n C140, EC 3.1.3.27
   H2O + Phosphatidylglycerophosphate-didodecanoyl-n-C120 => Phosphatidylglycerol-didodecanoyl-n-C120 + Phosphate  (cytoplasm)
   Genes: pgpA or pgpB

11. Lysophospholipase L2 acyltransferase 2 acyl glycerophosphoethanolamine n C120
   2-Acyl-sn-glycero-3-phosphoethanolamine-n-C120 + Phosphatidylglycerol-didodecanoyl-n-C120 => acyl-phosphatidylglycerol-n-C120 + sn-Glycero-3-phosphoethanolamine  (cytoplasm)
   Genes: pldB

12. Glycerophosphodiester phosphodiesterase Glycerophosphoethanolamine, EC 3.1.4.2, 3.1.4.46
   sn-Glycero-3-phosphoethanolamine + H2O => Ethanolamine + Glycerol-3-phosphate + H  (cytoplasm)
   Genes: ugpQ

13. glycerol 3 phosphate acyltransferase C140, EC 2.3.1.15
   Glycerol-3-phosphate + Myristoyl-ACP-n-C140ACP => 1-tetradecanoyl-sn-glycerol-3-phosphate + acyl-carrier-protein  (cytoplasm)
   Genes: plsB

14. 1 tetradecanoyl sn glycerol 3 phosphate O acyltransferase n C140, EC 2.3.1.51
   1-tetradecanoyl-sn-glycerol-3-phosphate + Myristoyl-ACP-n-C140ACP => acyl-carrier-protein + 1-2-ditetradecanoyl-sn-glycerol-3-phosphate  (cytoplasm)
   Genes: plsC

15. CDP diacylglycerol synthetase n C140, EC 2.7.7.41
   CTP + H + 1-2-ditetradecanoyl-sn-glycerol-3-phosphate => CDP-1-2-ditetradecanoylglycerol + Diphosphate  (cytoplasm)
   Genes: cdsA

16. CDP Diacylglycerol pyrophostatase n C140, EC 3.6.1.26
   CDP-1-2-ditetradecanoylglycerol + H2O => CMP + 2 H + 1-2-ditetradecanoyl-sn-glycerol-3-phosphate  (cytoplasm)
   Genes: cdh

17. Phosphatidate phosphatase n C140
   H2O + 1-2-ditetradecanoyl-sn-glycerol-3-phosphate => 1-2-Diacyl-sn-glycerol-ditetradecanoyl-n-C140 + Phosphate  (cytoplasm)
   Genes: pgpB

18. diacylglycerol kinase n C140
   1-2-Diacyl-sn-glycerol-ditetradecanoyl-n-C140 + ATP => ADP + H + 1-2-ditetradecanoyl-sn-glycerol-3-phosphate  (cytoplasm)
   Genes: dgkA

19. Phosphatidylglycerol synthase n C140
   CDP-1-2-ditetradecanoylglycerol + Glycerol-3-phosphate => CMP + H + Phosphatidylglycerophosphate-ditetradecanoyl-n-C140  (cytoplasm)
   Genes: pgsA

20. phosphatidylglycerol phosphate phosphatase n C140
   H2O + Phosphatidylglycerophosphate-ditetradecanoyl-n-C140 => Phosphatidylglycerol-ditetradecanoyl-n-C140 + Phosphate  (cytoplasm)
   Genes: pgpA or pgpB

21. Lysophospholipase L2 acyltransferase 2 acyl glycerophosphoethanolamine n C140
   2-Acyl-sn-glycero-3-phosphoethanolamine-n-C140 + Phosphatidylglycerol-ditetradecanoyl-n-C140 => acyl-phosphatidylglycerol-n-C140 + sn-Glycero-3-phosphoethanolamine  (cytoplasm)
   Genes: pldB

22. Lysophospholipase L2 acyltransferase 2 acyl glycerophosphoglycerol n C140
   2-Acyl-sn-glycero-3-phosphoglycerol-n-C140 + Phosphatidylglycerol-ditetradecanoyl-n-C140 => acyl-phosphatidylglycerol-n-C140 + Glycerophosphoglycerol  (cytoplasm)
   Genes: pldB

23. Glycerophosphodiester phosphodiesterase Glycerophosphoglycerol, EC 3.1.4.46
   Glycerophosphoglycerol + H2O => Glycerol-3-phosphate + Glycerol + H  (cytoplasm)
   Genes: ugpQ

24. glycerol 3 phosphate acyltransferase C141, EC 2.3.1.15
   Glycerol-3-phosphate + cis-tetradec-7-enoyl-acyl-carrier-protein-n-C141 => 1-tetradec-7-enoyl-sn-glycerol-3-phosphate + acyl-carrier-protein  (cytoplasm)
   Genes: plsB

25. 1 tetradec 7 enoyl sn glycerol 3 phosphate O acyltransferase n C141, EC 2.3.1.51
   1-tetradec-7-enoyl-sn-glycerol-3-phosphate + cis-tetradec-7-enoyl-acyl-carrier-protein-n-C141 => acyl-carrier-protein + 1-2-ditetradec-7-enoyl-sn-glycerol-3-phosphate  (cytoplasm)
   Genes: plsC

26. CDP diacylglycerol synthetase n C141, EC 2.7.7.41
   CTP + H + 1-2-ditetradec-7-enoyl-sn-glycerol-3-phosphate => CDP-1-2-ditetradec-7-enoylglycerol + Diphosphate  (cytoplasm)
   Genes: cdsA

27. CDP Diacylglycerol pyrophostatase n C141, EC 3.6.1.26
   CDP-1-2-ditetradec-7-enoylglycerol + H2O => CMP + 2 H + 1-2-ditetradec-7-enoyl-sn-glycerol-3-phosphate  (cytoplasm)
   Genes: cdh

28. Phosphatidate phosphatase n C141
   H2O + 1-2-ditetradec-7-enoyl-sn-glycerol-3-phosphate => 1-2-Diacyl-sn-glycerol-ditetradec-7-enoyl-n-C141 + Phosphate  (cytoplasm)
   Genes: pgpB

29. diacylglycerol kinase n C141
   1-2-Diacyl-sn-glycerol-ditetradec-7-enoyl-n-C141 + ATP => ADP + H + 1-2-ditetradec-7-enoyl-sn-glycerol-3-phosphate  (cytoplasm)
   Genes: dgkA

30. Phosphatidylglycerol synthase n C141
   CDP-1-2-ditetradec-7-enoylglycerol + Glycerol-3-phosphate => CMP + H + Phosphatidylglycerophosphate-ditetradec-7-enoyl-n-C141  (cytoplasm)
   Genes: pgsA

31. phosphatidylglycerol phosphate phosphatase n C141
   H2O + Phosphatidylglycerophosphate-ditetradec-7-enoyl-n-C141 => Phosphatidylglycerol-ditetradec-7-enoyl-n-C141 + Phosphate  (cytoplasm)
   Genes: pgpA or pgpB

32. Lysophospholipase L2 acyltransferase 2 acyl glycerophosphoethanolamine n C141
   2-Acyl-sn-glycero-3-phosphoethanolamine-n-C141 + Phosphatidylglycerol-ditetradec-7-enoyl-n-C141 => acyl-phosphatidylglycerol-n-C141 + sn-Glycero-3-phosphoethanolamine  (cytoplasm)
   Genes: pldB

33. Lysophospholipase L2 acyltransferase 2 acyl glycerophosphoglycerol n C141
   2-Acyl-sn-glycero-3-phosphoglycerol-n-C141 + Phosphatidylglycerol-ditetradec-7-enoyl-n-C141 => acyl-phosphatidylglycerol-n-C141 + Glycerophosphoglycerol  (cytoplasm)
   Genes: pldB

34. Phosphatidylserine syntase n C141
   CDP-1-2-ditetradec-7-enoylglycerol + L-Serine => CMP + H + phosphatidylserine-ditetradec-7-enoyl-n-C141  (cytoplasm)
   Genes: pssA

35. Phosphatidylserine decarboxylase n C141
   H + phosphatidylserine-ditetradec-7-enoyl-n-C141 => CO2 + phosphatidylethanolamine-ditetradec-7-enoyl-n-C141  (cytoplasm)
   Genes: psd

36. glycerol 3 phosphate acyltransferase C160, EC 2.3.1.15
   Glycerol-3-phosphate + Palmitoyl-ACP-n-C160ACP => 1-hexadecanoyl-sn-glycerol-3-phosphate + acyl-carrier-protein  (cytoplasm)
   Genes: plsB

37. 1 hexadecanoyl sn glycerol 3 phosphate O acyltransferase n C160, EC 2.3.1.51
   1-hexadecanoyl-sn-glycerol-3-phosphate + Palmitoyl-ACP-n-C160ACP => acyl-carrier-protein + 1-2-dihexadecanoyl-sn-glycerol-3-phosphate  (cytoplasm)
   Genes: plsC

38. CDP diacylglycerol synthetase n C160, EC 2.7.7.41
   CTP + H + 1-2-dihexadecanoyl-sn-glycerol-3-phosphate => CDP-1-2-dihexadecanoylglycerol + Diphosphate  (cytoplasm)
   Genes: cdsA

39. CDP Diacylglycerol pyrophostatase n C160, EC 3.6.1.26
   CDP-1-2-dihexadecanoylglycerol + H2O => CMP + 2 H + 1-2-dihexadecanoyl-sn-glycerol-3-phosphate  (cytoplasm)
   Genes: cdh

40. Phosphatidate phosphatase n C160, EC 3.1.3.4
   H2O + 1-2-dihexadecanoyl-sn-glycerol-3-phosphate => 1-2-Diacyl-sn-glycerol-dihexadecanoyl-n-C160 + Phosphate  (cytoplasm)
   Genes: pgpB

41. diacylglycerol kinase n C160, EC 2.7.1.107
   1-2-Diacyl-sn-glycerol-dihexadecanoyl-n-C160 + ATP => ADP + H + 1-2-dihexadecanoyl-sn-glycerol-3-phosphate  (cytoplasm)
   Genes: dgkA

42. Phosphatidylglycerol synthase n C160, EC 2.7.8.5
   CDP-1-2-dihexadecanoylglycerol + Glycerol-3-phosphate => CMP + H + Phosphatidylglycerophosphate-dihexadecanoyl-n-C160  (cytoplasm)
   Genes: pgsA

43. phosphatidylglycerol phosphate phosphatase n C160, EC 3.1.3.27
   H2O + Phosphatidylglycerophosphate-dihexadecanoyl-n-C160 => Phosphatidylglycerol-dihexadecanoyl-n-C160 + Phosphate  (cytoplasm)
   Genes: pgpA or pgpB

44. Lysophospholipase L2 acyltransferase 2 acyl glycerophosphoethanolamine n C160
   2-Acyl-sn-glycero-3-phosphoethanolamine-n-C160 + Phosphatidylglycerol-dihexadecanoyl-n-C160 => acyl-phosphatidylglycerol-n-C160 + sn-Glycero-3-phosphoethanolamine  (cytoplasm)
   Genes: pldB

45. Lysophospholipase L2 acyltransferase 2 acyl glycerophosphoglycerol n C160
   2-Acyl-sn-glycero-3-phosphoglycerol-n-C160 + Phosphatidylglycerol-dihexadecanoyl-n-C160 => acyl-phosphatidylglycerol-n-C160 + Glycerophosphoglycerol  (cytoplasm)
   Genes: pldB

46. Phosphatidylserine syntase n C160, EC 2.7.8.8
   CDP-1-2-dihexadecanoylglycerol + L-Serine => CMP + H + phosphatidylserine-dihexadecanoyl-n-C160  (cytoplasm)
   Genes: pssA

47. Phosphatidylserine decarboxylase n C160, EC 4.1.1.65
   H + phosphatidylserine-dihexadecanoyl-n-C160 => CO2 + phosphatidylethanolamine-dihexadecanoyl-n-C160  (cytoplasm)
   Genes: psd

48. glycerol 3 phosphate acyltransferase C161, EC 2.3.1.15
   Glycerol-3-phosphate + cis-hexadec-9-enoyl-acyl-carrier-protein-n-C161 => 1-hexadec-9-enoyl-sn-glycerol-3-phosphate + acyl-carrier-protein  (cytoplasm)
   Genes: plsB

49. 1 hexadec 7 enoyl sn glycerol 3 phosphate O acyltransferase n C161, EC 2.3.1.51
   1-hexadec-9-enoyl-sn-glycerol-3-phosphate + cis-hexadec-9-enoyl-acyl-carrier-protein-n-C161 => acyl-carrier-protein + 1-2-dihexadec-9-enoyl-sn-glycerol-3-phosphate  (cytoplasm)
   Genes: plsC

50. CDP diacylglycerol synthetase n C161, EC 2.7.7.41
   CTP + H + 1-2-dihexadec-9-enoyl-sn-glycerol-3-phosphate => CDP-1-2-dihexadec-9-enoylglycerol + Diphosphate  (cytoplasm)
   Genes: cdsA

51. CDP Diacylglycerol pyrophostatase n C161, EC 3.6.1.26
   CDP-1-2-dihexadec-9-enoylglycerol + H2O => CMP + 2 H + 1-2-dihexadec-9-enoyl-sn-glycerol-3-phosphate  (cytoplasm)
   Genes: cdh

52. Phosphatidate phosphatase n C161
   H2O + 1-2-dihexadec-9-enoyl-sn-glycerol-3-phosphate => 1-2-Diacyl-sn-glycerol-dihexadec-9-enoyl-n-C161 + Phosphate  (cytoplasm)
   Genes: pgpB

53. diacylglycerol kinase n C161
   1-2-Diacyl-sn-glycerol-dihexadec-9-enoyl-n-C161 + ATP => ADP + H + 1-2-dihexadec-9-enoyl-sn-glycerol-3-phosphate  (cytoplasm)
   Genes: dgkA

54. Phosphatidylglycerol synthase n C161, EC 2.7.8.5
   CDP-1-2-dihexadec-9-enoylglycerol + Glycerol-3-phosphate => CMP + H + Phosphatidylglycerophosphate-dihexadec-9-enoyl-n-C161  (cytoplasm)
   Genes: pgsA

55. phosphatidylglycerol phosphate phosphatase n C161, EC 3.1.3.27
   H2O + Phosphatidylglycerophosphate-dihexadec-9-enoyl-n-C161 => Phosphatidylglycerol-dihexadec-9-enoyl-n-C161 + Phosphate  (cytoplasm)
   Genes: pgpA or pgpB

56. cyclopropane fatty acid synthase Phosphatidylglycerol n C160, EC 2.1.1.79
   2 S-Adenosyl-L-methionine + Phosphatidylglycerol-dihexadec-9-enoyl-n-C161 => 2 S-Adenosyl-L-homocysteine + cyclopropane-phosphatidylglycerol-dihexadec-9-10-cyclo-anoyl-n-C160-cyclo + 2 H  (cytoplasm)
   Genes: cfa

57. Lysophospholipase L2 acyltransferase 2 acyl glycerophosphoethanolamine n C161
   2-Acyl-sn-glycero-3-phosphoethanolamine-n-C161 + Phosphatidylglycerol-dihexadec-9-enoyl-n-C161 => acyl-phosphatidylglycerol-n-C161 + sn-Glycero-3-phosphoethanolamine  (cytoplasm)
   Genes: pldB

58. Lysophospholipase L2 acyltransferase 2 acyl glycerophosphoglycerol n C161
   2-Acyl-sn-glycero-3-phosphoglycerol-n-C161 + Phosphatidylglycerol-dihexadec-9-enoyl-n-C161 => acyl-phosphatidylglycerol-n-C161 + Glycerophosphoglycerol  (cytoplasm)
   Genes: pldB

59. Phosphatidylserine syntase n C161, EC 2.7.8.8
   CDP-1-2-dihexadec-9-enoylglycerol + L-Serine => CMP + H + phosphatidylserine-dihexadec-9-enoyl-n-C161  (cytoplasm)
   Genes: pssA

60. Phosphatidylserine decarboxylase n C161, EC 4.1.1.65
   H + phosphatidylserine-dihexadec-9-enoyl-n-C161 => CO2 + phosphatidylethanolamine-dihexadec-9enoyl-n-C161  (cytoplasm)
   Genes: psd

61. cyclopropane fatty acid synthase Phosphatidylethanolamine n C160, EC 2.1.1.79
   2 S-Adenosyl-L-methionine + phosphatidylethanolamine-dihexadec-9enoyl-n-C161 => 2 S-Adenosyl-L-homocysteine + cyclopropane-phosphatidylethanolamine-dihexadec-9-10-cyclo-anoyl-n-C160-cyclo + 2 H  (cytoplasm)
   Genes: cfa

62. glycerol 3 phosphate acyltransferase C180, EC 2.3.1.15
   Glycerol-3-phosphate + Octadecanoyl-ACP-n-C180ACP => 1-octadecanoyl-sn-glycerol-3-phosphate + acyl-carrier-protein  (cytoplasm)
   Genes: plsB

63. 1 octadecanoyl sn glycerol 3 phosphate O acyltransferase n C180, EC 2.3.1.51
   1-octadecanoyl-sn-glycerol-3-phosphate + Octadecanoyl-ACP-n-C180ACP => acyl-carrier-protein + 1-2-dioctadecanoyl-sn-glycerol-3-phosphate  (cytoplasm)
   Genes: plsC

64. CDP diacylglycerol synthetase n C180, EC 2.7.7.41
   CTP + H + 1-2-dioctadecanoyl-sn-glycerol-3-phosphate => CDP-1-2-dioctadecanoylglycerol + Diphosphate  (cytoplasm)
   Genes: cdsA

65. CDP Diacylglycerol pyrophostatase n C180, EC 3.6.1.26
   CDP-1-2-dioctadecanoylglycerol + H2O => CMP + 2 H + 1-2-dioctadecanoyl-sn-glycerol-3-phosphate  (cytoplasm)
   Genes: cdh

66. Phosphatidate phosphatase n C180
   H2O + 1-2-dioctadecanoyl-sn-glycerol-3-phosphate => 1-2-Diacyl-sn-glycerol-dioctadecanoyl-n-C180 + Phosphate  (cytoplasm)
   Genes: pgpB

67. diacylglycerol kinase n C180
   1-2-Diacyl-sn-glycerol-dioctadecanoyl-n-C180 + ATP => ADP + H + 1-2-dioctadecanoyl-sn-glycerol-3-phosphate  (cytoplasm)
   Genes: dgkA

68. Phosphatidylglycerol synthase n C180, EC 2.7.8.5
   CDP-1-2-dioctadecanoylglycerol + Glycerol-3-phosphate => CMP + H + Phosphatidylglycerophosphate-dioctadecanoyl-n-C180  (cytoplasm)
   Genes: pgsA

69. phosphatidylglycerol phosphate phosphatase n C180, EC 3.1.3.27
   H2O + Phosphatidylglycerophosphate-dioctadecanoyl-n-C180 => Phosphatidylglycerol-dioctadecanoyl-n-C180 + Phosphate  (cytoplasm)
   Genes: pgpA or pgpB

70. Lysophospholipase L2 acyltransferase 2 acyl glycerophosphoethanolamine n C180
   2-Acyl-sn-glycero-3-phosphoethanolamine-n-C180 + Phosphatidylglycerol-dioctadecanoyl-n-C180 => acyl-phosphatidylglycerol-n-C180 + sn-Glycero-3-phosphoethanolamine  (cytoplasm)
   Genes: pldB

71. Lysophospholipase L2 acyltransferase 2 acyl glycerophosphoglycerol n C180
   2-Acyl-sn-glycero-3-phosphoglycerol-n-C180 + Phosphatidylglycerol-dioctadecanoyl-n-C180 => acyl-phosphatidylglycerol-n-C180 + Glycerophosphoglycerol  (cytoplasm)
   Genes: pldB

72. Phosphatidylserine syntase n C180, EC 2.7.8.8
   CDP-1-2-dioctadecanoylglycerol + L-Serine => CMP + H + phosphatidylserine-dioctadecanoyl-n-C180  (cytoplasm)
   Genes: pssA

73. Phosphatidylserine decarboxylase n C180, EC 4.1.1.65
   H + phosphatidylserine-dioctadecanoyl-n-C180 => CO2 + phosphatidylethanolamine-dioctadecanoyl-n-C180  (cytoplasm)
   Genes: psd

74. glycerol 3 phosphate acyltransferase C181, EC 2.3.1.15
   Glycerol-3-phosphate + cis-octadec-11-enoyl-acyl-carrier-protein-n-C181 => 1-octadec-11-enoyl-sn-glycerol-3-phosphate + acyl-carrier-protein  (cytoplasm)
   Genes: plsB

75. 1 octadec 7 enoyl sn glycerol 3 phosphate O acyltransferase n C181, EC 2.3.1.51
   1-octadec-11-enoyl-sn-glycerol-3-phosphate + cis-octadec-11-enoyl-acyl-carrier-protein-n-C181 => acyl-carrier-protein + 1-2-dioctadec-11-enoyl-sn-glycerol-3-phosphate  (cytoplasm)
   Genes: plsC

76. CDP diacylglycerol synthetase n C181, EC 2.7.7.41
   CTP + H + 1-2-dioctadec-11-enoyl-sn-glycerol-3-phosphate => CDP-1-2-dioctadec-11-enoylglycerol + Diphosphate  (cytoplasm)
   Genes: cdsA

77. CDP Diacylglycerol pyrophostatase n C181, EC 3.6.1.26
   CDP-1-2-dioctadec-11-enoylglycerol + H2O => CMP + 2 H + 1-2-dioctadec-11-enoyl-sn-glycerol-3-phosphate  (cytoplasm)
   Genes: cdh

78. Phosphatidate phosphatase n C181
   H2O + 1-2-dioctadec-11-enoyl-sn-glycerol-3-phosphate => 1-2-Diacyl-sn-glycerol-dioctadec-11-enoyl-n-C181 + Phosphate  (cytoplasm)
   Genes: pgpB

79. diacylglycerol kinase n C181
   1-2-Diacyl-sn-glycerol-dioctadec-11-enoyl-n-C181 + ATP => ADP + H + 1-2-dioctadec-11-enoyl-sn-glycerol-3-phosphate  (cytoplasm)
   Genes: dgkA

80. Phosphatidylglycerol synthase n C181, EC 2.7.8.5
   CDP-1-2-dioctadec-11-enoylglycerol + Glycerol-3-phosphate => CMP + H + Phosphatidylglycerophosphate-dioctadec-11-enoyl-n-C181  (cytoplasm)
   Genes: pgsA

81. phosphatidylglycerol phosphate phosphatase n C181, EC 3.1.3.27
   H2O + Phosphatidylglycerophosphate-dioctadec-11-enoyl-n-C181 => Phosphatidylglycerol-dioctadec-11-enoyl-n-C181 + Phosphate  (cytoplasm)
   Genes: pgpB or pgpA

82. cyclopropane fatty acid synthase Phosphatidylglycerol n C180, EC 2.1.1.79
   2 S-Adenosyl-L-methionine + Phosphatidylglycerol-dioctadec-11-enoyl-n-C181 => 2 S-Adenosyl-L-homocysteine + cyclopropane-phosphatidylglycerol-dioctadec-11-12-cyclo-anoyl-n-C180-cyclo + 2 H  (cytoplasm)
   Genes: cfa

83. Lysophospholipase L2 acyltransferase 2 acyl glycerophosphoethanolamine n C181
   2-Acyl-sn-glycero-3-phosphoethanolamine-n-C181 + Phosphatidylglycerol-dioctadec-11-enoyl-n-C181 => acyl-phosphatidylglycerol-n-C181 + sn-Glycero-3-phosphoethanolamine  (cytoplasm)
   Genes: pldB

84. Lysophospholipase L2 acyltransferase 2 acyl glycerophosphoglycerol n C181
   2-Acyl-sn-glycero-3-phosphoglycerol-n-C181 + Phosphatidylglycerol-dioctadec-11-enoyl-n-C181 => acyl-phosphatidylglycerol-n-C181 + Glycerophosphoglycerol  (cytoplasm)
   Genes: pldB

85. Phosphatidylserine syntase n C181, EC 2.7.8.8
   CDP-1-2-dioctadec-11-enoylglycerol + L-Serine => CMP + H + phosphatidylserine-dioctadec-11-enoyl-n-C181  (cytoplasm)
   Genes: pssA

86. Phosphatidylserine decarboxylase n C181, EC 4.1.1.65
   H + phosphatidylserine-dioctadec-11-enoyl-n-C181 => CO2 + phosphatidylethanolamine-dioctadec-11-enoyl-n-C181  (cytoplasm)
   Genes: psd

87. cyclopropane fatty acid synthase Phosphatidylethanolamine n C180, EC 2.1.1.79
   2 S-Adenosyl-L-methionine + phosphatidylethanolamine-dioctadec-11-enoyl-n-C181 => 2 S-Adenosyl-L-homocysteine + cyclopropane-phosphatidylethanolamine-dioctadec-11-12-cyclo-anoyl-n-C180-cyclo + 2 H  (cytoplasm)
   Genes: cfa

88. Phosphatidylserine syntase n C140
   CDP-1-2-ditetradecanoylglycerol + L-Serine => CMP + H + phosphatidylserine-ditetradecanoyl-n-C140  (cytoplasm)
   Genes: pssA

89. Phosphatidylserine decarboxylase n C140
   H + phosphatidylserine-ditetradecanoyl-n-C140 => CO2 + phosphatidylethanolamine-ditetradecanoyl-n-C140  (cytoplasm)
   Genes: psd

90. Lysophospholipase L2 acyltransferase 2 acyl glycerophosphoglycerol n C120
   2-Acyl-sn-glycero-3-phosphoglycerol-n-C120 + Phosphatidylglycerol-didodecanoyl-n-C120 => acyl-phosphatidylglycerol-n-C120 + Glycerophosphoglycerol  (cytoplasm)
   Genes: pldB

91. Phosphatidylserine syntase n C120, EC 2.7.8.8
   CDP-1-2-didodecanoylglycerol + L-Serine => CMP + H + phosphatidylserine-didodecanoyl-n-C120  (cytoplasm)
   Genes: pssA

92. Phosphatidylserine decarboxylase n C120, EC 4.1.1.65
   H + phosphatidylserine-didodecanoyl-n-C120 => CO2 + phosphatidylethanolamine-didodecanoyl-n-C120  (cytoplasm)
   Genes: psd

93. Glycerophosphodiester phosphodiesterase Glycerophosphocholine, EC 3.1.4.2, 3.1.4.46
   sn-Glycero-3-phosphocholine + H2O => Choline + Glycerol-3-phosphate + H  (periplasm)
   Genes: glpQ

94. Glycerophosphodiester phosphodiesterase Glycerophosphoserine, EC 3.1.4.46
   Glycerophosphoserine + H2O => Glycerol-3-phosphate + H + L-Serine  (cytoplasm)
   Genes: ugpQ

95. Glycerophosphodiester phosphodiesterase Glycerophosphoserine, EC 3.1.4.46
   Glycerophosphoserine + H2O => Glycerol-3-phosphate + H + L-Serine  (periplasm)
   Genes: glpQ

96. Glycerophosphodiester phosphodiesterase Glycerophosphoinositol, EC 3.1.4.44
   sn-Glycero-3-phospho-1-inositol + H2O => Glycerol-3-phosphate + H + myo-Inositol  (cytoplasm)
   Genes: ugpQ

97. Glycerophosphodiester phosphodiesterase Glycerophosphoinositol, EC 3.1.4.44
   sn-Glycero-3-phospho-1-inositol + H2O => Glycerol-3-phosphate + H + myo-Inositol  (periplasm)
   Genes: glpQ

98. Lysophospholipase L2 2 acylglycerophosphotidate n C120, EC 3.1.1.5
   2-dodecanoyl-sn-glycerol-3-phosphate + H2O => Dodecanoate-n-C120 + Glycerol-3-phosphate + 2 H  (cytoplasm)
   Genes: pldB

99. 2 acyl glycerophospho ethanolamine acyltransferase n C120
   2-Acyl-sn-glycero-3-phosphoethanolamine-n-C120 + ATP + Dodecanoate-n-C120 => AMP + phosphatidylethanolamine-didodecanoyl-n-C120 + Diphosphate  (cytoplasm)
   Genes: aas

100. 2 acyl glycerophospho glycerol acyltransferase n C120
   2-Acyl-sn-glycero-3-phosphoglycerol-n-C120 + ATP + Dodecanoate-n-C120 => AMP + Phosphatidylglycerol-didodecanoyl-n-C120 + Diphosphate  (cytoplasm)
   Genes: aas

101. Lysophospholipase L2 2 acylglycerophosphotidate n C140, EC 3.1.1.5
   2-tetradecanoyl-sn-glycerol-3-phosphate + H2O => Glycerol-3-phosphate + 2 H + tetradecanoate-n-C140  (cytoplasm)
   Genes: pldB

102. 2 acyl glycerophospho ethanolamine acyltransferase n C140
   2-Acyl-sn-glycero-3-phosphoethanolamine-n-C140 + ATP + tetradecanoate-n-C140 => AMP + phosphatidylethanolamine-ditetradecanoyl-n-C140 + Diphosphate  (cytoplasm)
   Genes: aas

103. 2 acyl glycerophospho glycerol acyltransferase n C140
   2-Acyl-sn-glycero-3-phosphoglycerol-n-C140 + ATP + tetradecanoate-n-C140 => AMP + Phosphatidylglycerol-ditetradecanoyl-n-C140 + Diphosphate  (cytoplasm)
   Genes: aas

104. Lysophospholipase L2 2 acylglycerophosphotidate n C141, EC 3.1.1.5
   2-tetradec-7-enoyl-sn-glycerol-3-phosphate + H2O => Glycerol-3-phosphate + 2 H + tetradecenoate-n-C141  (cytoplasm)
   Genes: pldB

105. 2 acyl glycerophospho ethanolamine acyltransferase n C141
   2-Acyl-sn-glycero-3-phosphoethanolamine-n-C141 + ATP + tetradecenoate-n-C141 => AMP + phosphatidylethanolamine-ditetradec-7-enoyl-n-C141 + Diphosphate  (cytoplasm)
   Genes: aas

106. 2 acyl glycerophospho glycerol acyltransferase n C141
   2-Acyl-sn-glycero-3-phosphoglycerol-n-C141 + ATP + tetradecenoate-n-C141 => AMP + Phosphatidylglycerol-ditetradec-7-enoyl-n-C141 + Diphosphate  (cytoplasm)
   Genes: aas

107. Lysophospholipase L2 2 acylglycerophosphotidate n C160, EC 3.1.1.5
   2-hexadecanoyl-sn-glycerol-3-phosphate + H2O => Glycerol-3-phosphate + 2 H + Hexadecanoate-n-C160  (cytoplasm)
   Genes: pldB

108. 2 acyl glycerophospho ethanolamine acyltransferase n C160, EC 2.3.1.40
   2-Acyl-sn-glycero-3-phosphoethanolamine-n-C160 + ATP + Hexadecanoate-n-C160 => AMP + phosphatidylethanolamine-dihexadecanoyl-n-C160 + Diphosphate  (cytoplasm)
   Genes: aas

109. 2 acyl glycerophospho glycerol acyltransferase n C160
   2-Acyl-sn-glycero-3-phosphoglycerol-n-C160 + ATP + Hexadecanoate-n-C160 => AMP + Phosphatidylglycerol-dihexadecanoyl-n-C160 + Diphosphate  (cytoplasm)
   Genes: aas

110. Lysophospholipase L2 2 acylglycerophosphotidate n C161
   2-hexadec-9-enoyl-sn-glycerol-3-phosphate + H2O => Glycerol-3-phosphate + 2 H + Hexadecenoate-n-C161  (cytoplasm)
   Genes: pldB

111. 2 acyl glycerophospho ethanolamine acyltransferase n C161
   2-Acyl-sn-glycero-3-phosphoethanolamine-n-C161 + ATP + Hexadecenoate-n-C161 => AMP + phosphatidylethanolamine-dihexadec-9enoyl-n-C161 + Diphosphate  (cytoplasm)
   Genes: aas

112. 2 acyl glycerophospho glycerol acyltransferase n C161
   2-Acyl-sn-glycero-3-phosphoglycerol-n-C161 + ATP + Hexadecenoate-n-C161 => AMP + Phosphatidylglycerol-dihexadec-9-enoyl-n-C161 + Diphosphate  (cytoplasm)
   Genes: aas

113. Lysophospholipase L2 2 acylglycerophosphotidate n C180, EC 3.1.1.5
   2-octadecanoyl-sn-glycerol-3-phosphate + H2O => Glycerol-3-phosphate + 2 H + octadecanoate-n-C180  (cytoplasm)
   Genes: pldB